# Chorismate synthase (gene AROC, UniProt Q8G5X3, HMDBP12971); also called CS, 5-enolpyruvylshikimate-3-phosphate phospholyase

Organism: Bifidobacterium longum NCC2705
EC: 4.2.3.5
Specific function: Catalyzes the anti-1,4-elimination of the C-3 phosphate and the C-6 proR hydrogen from 5-enolpyruvylshikimate-3-phosphate (EPSP) to yield chorismate, which is the branch point compound that serves as the starting substrate for the three terminal pathways of aromatic amino acid biosynthesis. This reaction introduces a second double bond into the aromatic ring system.
Domains: Chorismate_synt (PF01264)

## Pathways
Biosynthesis of amino acids (map01230); Biosynthesis of secondary metabolites (map01110); chorismate biosynthesis; Phenylalanine, tyrosine and tryptophan biosynthesis (map00400)

## Associated metabolites
D-Erythrose

## Gene Ontology
Biological process: cellular amino acid biosynthetic process; aromatic amino acid family biosynthetic process; chorismate biosynthetic process
Molecular function: chorismate synthase activity

## References
PMID 12381787